Inflammatory cascade in subclinical rheumatic heart disease
Early Detection and Treatment Opportunities for Children With Subclinical Rheumatic Heart Disease. Maria Antonieta Albanez A de M Lopes, et al. J Am Heart Assoc. 2026 Apr 21;15(8). PMC13279198, F2

Pathophysiological pathway from Group A streptococcal infection to subclinical RHD. Following infection, elevated pro‐inflammatory cytokines (IL‐6, TNF‐α) occur without compensatory anti‐inflammatory response (IL‐10 unchanged), as demonstrated by Branco et al. This inflammatory imbalance persists for ≥2 years, leading to progressive valve damage: borderline subclinical RHD (mild changes, orange) or definite RHD (significant damage, red). Valve illustrations show anatomical progression from normal to pathological states. Bottom panel highlights 3 therapeutic intervention opportunities: early detection via screening, anti‐inflammatory therapy, and IL‐6 targeting. Color legend: red arrows=elevated cytokines; blue boxes=processes/states; red boxes=severe disease; orange boxes=mild disease; blue arrows=progression; yellow stars=therapeutic opportunities. Data derived from Branco et al.3 IL‐6 indicates interleukin‐6; IL‐10, interleukin‐10; RHD, rheumatic heart disease; and TNF‐α, tumor necrosis factor‐alpha
